Biosynthesis of Pseudobulbiferamide A, Pseudobulbiferamide B, Pseudobulbiferamide C, Pseudobulbiferamide D in Microbulbifer sp. MKSA007

Organism: Microbulbifer sp. MKSA007 (NCBI taxon 3054776)
Biosynthetic class: NRPS, Type I (thioesterases QT397_00315, QT397_00330; release by hydrolysis [doi:10.1021/acs.jnatprod.3c00595])
Locus: CP128431.1, positions 70282-93133. Evidence linking the locus to the compound: Correlation of genomic and metabolomic data [doi:10.1021/acs.jnatprod.3c00595]; Homology-based prediction [doi:10.1021/acs.jnatprod.3c00595]
Annotation: completeness complete, quality high, entry pending.

Compounds
Pseudobulbiferamide A: C35H47N11O10S, 813.3228 Da; class Linear; moieties thiazole heterocycle derived from a Cys residue, Ureidopeptide; SMILES OC([C@@H](NC(N/C(C(NCC(N[C@H](C(N1[C@H](C2=NC(C(N[C@@H](CCC(N)=O)C(O)=O)=O)=CS2)CCC1)=O)CCCNC(N)=N)=O)=O)=C\C)=O)CC3=CC=CC=C3)=O; structure evidence: NMR [doi:10.1021/acs.jnatprod.3c00595]; Mass spectrometry [doi:10.1021/acs.jnatprod.3c00595]
Pseudobulbiferamide B: C30H39N9O8S, 685.2642 Da; class Linear; moieties thiazole heterocycle derived from a Cys residue, Ureidopeptide; SMILES OC([C@@H](NC(N/C(C(NCC(N[C@H](C(N1[C@H](C2=NC(C(O)=O)=CS2)CCC1)=O)CCCNC(N)=N)=O)=O)=C\C)=O)CC3=CC=CC=C3)=O; structure evidence: NMR [doi:10.1021/acs.jnatprod.3c00595]; Mass spectrometry [doi:10.1021/acs.jnatprod.3c00595]
Pseudobulbiferamide C: C36H49N11O10S	, 827.3385 Da; class Linear; moieties thiazole heterocycle derived from a Cys residue, Ureidopeptide; SMILES OC([C@@H](NC(N/C(C(N[C@@H](C)C(N[C@H](C(N1[C@H](C2=NC(C(N[C@@H](CCC(N)=O)C(O)=O)=O)=CS2)CCC1)=O)CCCNC(N)=N)=O)=O)=C\C)=O)CC3=CC=CC=C3)=O; structure evidence: NMR [doi:10.1021/acs.jnatprod.3c00595]; Mass spectrometry [doi:10.1021/acs.jnatprod.3c00595]
Pseudobulbiferamide D: C31H41N9O8S	, 699.2799 Da; class Linear; moieties thiazole heterocycle derived from a Cys residue, Ureidopeptide; SMILES OC([C@@H](NC(N/C(C(N[C@@H](C)C(N[C@H](C(N1[C@H](C2=NC(C(O)=O)=CS2)CCC1)=O)CCCNC(N)=N)=O)=O)=C\C)=O)CC3=CC=CC=C3)=O; structure evidence: NMR [doi:10.1021/acs.jnatprod.3c00595]; Mass spectrometry [doi:10.1021/acs.jnatprod.3c00595]

Authors' paper claim there is a oxidase in the 6th module (MbpB gene), but it was not detected in NCBI or AntiSMASH. Maybe a tailoring enzyme like in Ripps produces thiazole from thiazoline. There is also a Thr dehydration that according to author is catalysed by C domain, but it would be a tailoring enzyme.

Genes, in cluster order
QT397_00300 (WNZ53850.1; 2765 aa, + strand): amino acid adenylation domain-containing protein. predicted role: biosynthetic; domain order AMP-binding - PCP - Condensation_LCL - AMP-binding - PCP - Condensation_Dual - AMP-binding - PCP
QT397_00305 (WNZ53851.1; 54 aa, + strand): hypothetical protein
QT397_00310 (WNZ53967.1; 3413 aa, + strand): amino acid adenylation domain-containing protein. predicted role: biosynthetic; domain order Condensation_LCL - AMP-binding - PCP - Condensation_LCL - AMP-binding - PCP - Heterocyclization - AMP-binding - PP-binding
QT397_00315 (WNZ53852.1; 1372 aa, + strand): amino acid adenylation domain-containing protein. predicted role: biosynthetic; domain order Condensation_LCL - AMP-binding - PCP - Thioesterase

Enzyme order: mbpA[ATCATCAT] -> mbpB[CATCATCAT] -> mbpC[CAT-TE] => pseudobulbiferamide A and C [doi:10.1021/acs.jnatprod.3c00595]
Enzyme order: mbpA[ATCATCAT] -> mbpB[CATCATCAT] -> mbpF[TE] => pseudobulbiferamide B and D [doi:10.1021/acs.jnatprod.3c00595]

References: doi:10.1021/acs.jnatprod.3c00595